Defects of contact activation system and kallikrein-kinin system

Organism: Homo sapiens
Source: Reactome R-HSA-9946127

The contact activation system (CAS) is a plasma serine protease cascade, which involves surface-induced interactions among factor XII (FXII or Hageman factor), prekallikrein (PK), and kininogen (high molecular weight kininogen, HMWK) in response to various stimuli such as tissue injury, toxic compounds, or microbial infection. Activated components of CAS coordinate inflammatory signaling pathways, complement activation, coagulation and fibrinolysis (reviewed by Renne T et al., 2012; Maas C & Renne T., 2018; Schmaier AH 2016; Long AT et al., 2016; Shamanaev A, Litvak M et al., 2023; Motta G et al., 2023).
Abnormal activation of FXII is implicated in the pathogenesis of various diseases including hereditary angioedema (HAE) and Alzheimer’s disease (AD), though the mechanisms and consequences differ.
In HAE, uncontrolled activation of FXII-dependent kallikrein-kinin system (KKS) and excessive release of bradykinin from HMWK is usually associated with defective function of SERPING1 (C1-INH), a major regulator of the contact system (Suffritti C et al. 2014). More rarely, HAE occurs in individuals with normal SERPING1 activity, and has been linked to mutations in other proteins, including FXII (Cichon S et al. 2006; Magerl M et al. 2017; Zuraw BL & Christiansen SC 2016; Ivanov I et al. 2019). The proinflammatory byradykinin causes vasodilation and increased vascular permeability at the level of the post capillary venule, resulting in angioedema (Bossi F et al. 2009; Kaplan AP 2010; Suffritti C et al. 2014).
In AD patients, aggregated amyloid beta (Aβ) peptides provide a negatively charged surface that facilitates the binding and activation of factor XII (FXII) (Joseph K et al., 1999; Bergamaschini L et al., 2001; Zamolodchikov D et al., 2015). Enhanced FXII activation and downstream effects on the kallikrein-kinin system contribute to vascular dysfunction, prothrombotic state, neuroinflammation, and cognitive decline associated with AD pathology (Zamolodchikov D et al., 2015, 2016; Chen ZL et al., 2023; reviewed by Kaplan AP et al., 2024). Both PK and FXIIa are recognized as upstream triggers of the coagulation system. However, the clinical significance of these factors in thrombosis and hemorrhage is not fully understood. Blockade of the contact activation system (CAS) results in prolonged coagulation times in the activated partial thromboplastin time (aPTT) assay. Nevertheless, the absence of thrombotic or hemostatic abnormalities in individuals with genetic deficiencies of PK or FXII suggests that the CAS plays a minimal role in physiological coagulation (Müller F et al., 2011). However, it may contribute to thrombus formation under pathological conditions (Zamolodchikov D et al., 2016).
Genetic variants are named following Human Genome Variation Society (HGVS) nomenclature with sequence numbering starting from the first methionine of the protein as +1 (Goodeve AC et al.2011).
Evidence (PubMed): 24552232, 25775543, 17186468, 29483100, 21858560, 37711466, 28687110, 21595097, 17409150, 37639602, 27273087, 27459852, 30591525, 10596854, 39768131, 22993391, 26613657, 11164277, 26565070, 37276883, 21730835, 26707513, 19796797, 20889195

Part of: Diseases of Immune System
Child pathways:
- Defective SERPING1 causes hereditary angioedema
- Defective factor XII causes hereditary angioedema
- Aggregated β-amyloid induces FXII autocatalysis

Genes (sub-pathways included) (5): 12202, F12, F2, KLKB1, SERPING1